ugt5a4 (ZFIN:ZDB-GENE-100406-1)
Organism: Danio rerio
Type: Gene Ontology causal activity model

Annotated activities:
- ugt5a4 has glucuronosyltransferase activity [direct assay: PMID 24728488]